HECTD1
Organism: Homo sapiens
Identifier: Q9ULT8
Protein name: E3 ubiquitin-protein ligase HECTD1

Regulation collected from pathway and interaction resources:
1. BIRC6+RPS27A complex activates HECTD1 [SIGNOR; PMID 34199813]
2. BIRC6+UBA52 complex activates HECTD1 [SIGNOR; PMID 34199813]
3. BIRC6+UBB complex activates HECTD1 [SIGNOR; PMID 34199813]
4. BIRC6+UBC complex activates HECTD1 [SIGNOR; PMID 34199813]
5. RPS27A+UBE2A complex activates HECTD1 [SIGNOR; PMID 34199813]
6. RPS27A+UBE2B complex activates HECTD1 [SIGNOR; PMID 34199813]
7. RPS27A+UBE2C complex activates HECTD1 [SIGNOR; PMID 34199813]
8. RPS27A+UBE2D1 complex activates HECTD1 [SIGNOR; PMID 34199813]
9. RPS27A+UBE2D2 complex activates HECTD1 [SIGNOR; PMID 34199813]
10. RPS27A+UBE2D3 complex activates HECTD1 [SIGNOR; PMID 34199813]
11. RPS27A+UBE2D4 complex activates HECTD1 [SIGNOR; PMID 34199813]
12. RPS27A+UBE2E1 complex activates HECTD1 [SIGNOR; PMID 34199813]
13. RPS27A+UBE2E2 complex activates HECTD1 [SIGNOR; PMID 34199813]
14. RPS27A+UBE2E3 complex activates HECTD1 [SIGNOR; PMID 34199813]
15. RPS27A+UBE2G1 complex activates HECTD1 [SIGNOR; PMID 34199813]
16. RPS27A+UBE2G2 complex activates HECTD1 [SIGNOR; PMID 34199813]
17. RPS27A+UBE2H complex activates HECTD1 [SIGNOR; PMID 34199813]
18. RPS27A+UBE2I complex activates HECTD1 [SIGNOR; PMID 34199813]
19. RPS27A+UBE2J1 complex activates HECTD1 [SIGNOR; PMID 34199813]
20. RPS27A+UBE2J2 complex activates HECTD1 [SIGNOR; PMID 34199813]
21. RPS27A+UBE2K complex activates HECTD1 [SIGNOR; PMID 34199813]
22. RPS27A+UBE2L3 complex activates HECTD1 [SIGNOR; PMID 34199813]
23. RPS27A+UBE2L5 complex activates HECTD1 [SIGNOR; PMID 34199813]
24. RPS27A+UBE2L6 complex activates HECTD1 [SIGNOR; PMID 34199813]
25. RPS27A+UBE2M complex activates HECTD1 [SIGNOR; PMID 34199813]
26. RPS27A+UBE2N complex activates HECTD1 [SIGNOR; PMID 34199813]
27. RPS27A+UBE2NL complex activates HECTD1 [SIGNOR; PMID 34199813]
28. RPS27A+UBE2Q1 complex activates HECTD1 [SIGNOR; PMID 34199813]
29. RPS27A+UBE2Q2 complex activates HECTD1 [SIGNOR; PMID 34199813]
30. RPS27A+UBE2R2 complex activates HECTD1 [SIGNOR; PMID 34199813]
31. RPS27A+UBE2S complex activates HECTD1 [SIGNOR; PMID 34199813]
32. RPS27A+UBE2T complex activates HECTD1 [SIGNOR; PMID 34199813]
33. RPS27A+UBE2U complex activates HECTD1 [SIGNOR; PMID 34199813]
34. RPS27A+UBE2V1 complex activates HECTD1 [SIGNOR; PMID 34199813]
35. RPS27A+UBE2V2 complex activates HECTD1 [SIGNOR; PMID 34199813]
36. RPS27A+UBE2W complex activates HECTD1 [SIGNOR; PMID 34199813]
37. RPS27A+UBE2Z complex activates HECTD1 [SIGNOR; PMID 34199813]
38. UBA52+UBE2A complex activates HECTD1 [SIGNOR; PMID 34199813]
39. UBA52+UBE2B complex activates HECTD1 [SIGNOR; PMID 34199813]
40. UBA52+UBE2C complex activates HECTD1 [SIGNOR; PMID 34199813]
41. UBA52+UBE2D1 complex activates HECTD1 [SIGNOR; PMID 34199813]
42. UBA52+UBE2D2 complex activates HECTD1 [SIGNOR; PMID 34199813]
43. UBA52+UBE2D3 complex activates HECTD1 [SIGNOR; PMID 34199813]
44. UBA52+UBE2D4 complex activates HECTD1 [SIGNOR; PMID 34199813]
45. UBA52+UBE2E1 complex activates HECTD1 [SIGNOR; PMID 34199813]
46. UBA52+UBE2E2 complex activates HECTD1 [SIGNOR; PMID 34199813]
47. UBA52+UBE2E3 complex activates HECTD1 [SIGNOR; PMID 34199813]
48. UBA52+UBE2G1 complex activates HECTD1 [SIGNOR; PMID 34199813]
49. UBA52+UBE2G2 complex activates HECTD1 [SIGNOR; PMID 34199813]
50. UBA52+UBE2H complex activates HECTD1 [SIGNOR; PMID 34199813]
51. UBA52+UBE2I complex activates HECTD1 [SIGNOR; PMID 34199813]
52. UBA52+UBE2J1 complex activates HECTD1 [SIGNOR; PMID 34199813]
53. UBA52+UBE2J2 complex activates HECTD1 [SIGNOR; PMID 34199813]
54. UBA52+UBE2K complex activates HECTD1 [SIGNOR; PMID 34199813]
55. UBA52+UBE2L3 complex activates HECTD1 [SIGNOR; PMID 34199813]
56. UBA52+UBE2L5 complex activates HECTD1 [SIGNOR; PMID 34199813]
57. UBA52+UBE2L6 complex activates HECTD1 [SIGNOR; PMID 34199813]
58. UBA52+UBE2M complex activates HECTD1 [SIGNOR; PMID 34199813]
59. UBA52+UBE2N complex activates HECTD1 [SIGNOR; PMID 34199813]
60. UBA52+UBE2NL complex activates HECTD1 [SIGNOR; PMID 34199813]
61. UBA52+UBE2Q1 complex activates HECTD1 [SIGNOR; PMID 34199813]
62. UBA52+UBE2Q2 complex activates HECTD1 [SIGNOR; PMID 34199813]
63. UBA52+UBE2R2 complex activates HECTD1 [SIGNOR; PMID 34199813]
64. UBA52+UBE2S complex activates HECTD1 [SIGNOR; PMID 34199813]
65. UBA52+UBE2T complex activates HECTD1 [SIGNOR; PMID 34199813]
66. UBA52+UBE2U complex activates HECTD1 [SIGNOR; PMID 34199813]
67. UBA52+UBE2V1 complex activates HECTD1 [SIGNOR; PMID 34199813]
68. UBA52+UBE2V2 complex activates HECTD1 [SIGNOR; PMID 34199813]
69. UBA52+UBE2W complex activates HECTD1 [SIGNOR; PMID 34199813]
70. UBA52+UBE2Z complex activates HECTD1 [SIGNOR; PMID 34199813]
71. UBB+UBE2A complex activates HECTD1 [SIGNOR; PMID 34199813]
72. UBB+UBE2B complex activates HECTD1 [SIGNOR; PMID 34199813]
73. UBB+UBE2C complex activates HECTD1 [SIGNOR; PMID 34199813]
74. UBB+UBE2D1 complex activates HECTD1 [SIGNOR; PMID 34199813]
75. UBB+UBE2D2 complex activates HECTD1 [SIGNOR; PMID 34199813]
76. UBB+UBE2D3 complex activates HECTD1 [SIGNOR; PMID 34199813]
77. UBB+UBE2D4 complex activates HECTD1 [SIGNOR; PMID 34199813]
78. UBB+UBE2E1 complex activates HECTD1 [SIGNOR; PMID 34199813]
79. UBB+UBE2E2 complex activates HECTD1 [SIGNOR; PMID 34199813]
80. UBB+UBE2E3 complex activates HECTD1 [SIGNOR; PMID 34199813]
81. UBB+UBE2G1 complex activates HECTD1 [SIGNOR; PMID 34199813]
82. UBB+UBE2G2 complex activates HECTD1 [SIGNOR; PMID 34199813]
83. UBB+UBE2H complex activates HECTD1 [SIGNOR; PMID 34199813]
84. UBB+UBE2I complex activates HECTD1 [SIGNOR; PMID 34199813]
85. UBB+UBE2J1 complex activates HECTD1 [SIGNOR; PMID 34199813]
86. UBB+UBE2J2 complex activates HECTD1 [SIGNOR; PMID 34199813]
87. UBB+UBE2K complex activates HECTD1 [SIGNOR; PMID 34199813]
88. UBB+UBE2L3 complex activates HECTD1 [SIGNOR; PMID 34199813]
89. UBB+UBE2L5 complex activates HECTD1 [SIGNOR; PMID 34199813]
90. UBB+UBE2L6 complex activates HECTD1 [SIGNOR; PMID 34199813]
91. UBB+UBE2M complex activates HECTD1 [SIGNOR; PMID 34199813]
92. UBB+UBE2N complex activates HECTD1 [SIGNOR; PMID 34199813]
93. UBB+UBE2NL complex activates HECTD1 [SIGNOR; PMID 34199813]
94. UBB+UBE2Q1 complex activates HECTD1 [SIGNOR; PMID 34199813]
95. UBB+UBE2Q2 complex activates HECTD1 [SIGNOR; PMID 34199813]
96. UBB+UBE2R2 complex activates HECTD1 [SIGNOR; PMID 34199813]
97. UBB+UBE2S complex activates HECTD1 [SIGNOR; PMID 34199813]
98. UBB+UBE2T complex activates HECTD1 [SIGNOR; PMID 34199813]
99. UBB+UBE2U complex activates HECTD1 [SIGNOR; PMID 34199813]
100. UBB+UBE2V1 complex activates HECTD1 [SIGNOR; PMID 34199813]
101. UBB+UBE2V2 complex activates HECTD1 [SIGNOR; PMID 34199813]
102. UBB+UBE2W complex activates HECTD1 [SIGNOR; PMID 34199813]
103. UBB+UBE2Z complex activates HECTD1 [SIGNOR; PMID 34199813]
104. UBC+UBE2A complex activates HECTD1 [SIGNOR; PMID 34199813]
105. UBC+UBE2B complex activates HECTD1 [SIGNOR; PMID 34199813]
106. UBC+UBE2C complex activates HECTD1 [SIGNOR; PMID 34199813]
107. UBC+UBE2D1 complex activates HECTD1 [SIGNOR; PMID 34199813]
108. UBC+UBE2D2 complex activates HECTD1 [SIGNOR; PMID 34199813]
109. UBC+UBE2D3 complex activates HECTD1 [SIGNOR; PMID 34199813]
110. UBC+UBE2D4 complex activates HECTD1 [SIGNOR; PMID 34199813]
111. UBC+UBE2E1 complex activates HECTD1 [SIGNOR; PMID 34199813]
112. UBC+UBE2E2 complex activates HECTD1 [SIGNOR; PMID 34199813]
113. UBC+UBE2E3 complex activates HECTD1 [SIGNOR; PMID 34199813]
114. UBC+UBE2G1 complex activates HECTD1 [SIGNOR; PMID 34199813]
115. UBC+UBE2G2 complex activates HECTD1 [SIGNOR; PMID 34199813]
116. UBC+UBE2H complex activates HECTD1 [SIGNOR; PMID 34199813]
117. UBC+UBE2I complex activates HECTD1 [SIGNOR; PMID 34199813]
118. UBC+UBE2J1 complex activates HECTD1 [SIGNOR; PMID 34199813]
119. UBC+UBE2J2 complex activates HECTD1 [SIGNOR; PMID 34199813]
120. UBC+UBE2K complex activates HECTD1 [SIGNOR; PMID 34199813]
121. UBC+UBE2L3 complex activates HECTD1 [SIGNOR; PMID 34199813]
122. UBC+UBE2L5 complex activates HECTD1 [SIGNOR; PMID 34199813]
123. UBC+UBE2L6 complex activates HECTD1 [SIGNOR; PMID 34199813]
124. UBC+UBE2M complex activates HECTD1 [SIGNOR; PMID 34199813]
125. UBC+UBE2N complex activates HECTD1 [SIGNOR; PMID 34199813]
126. UBC+UBE2NL complex activates HECTD1 [SIGNOR; PMID 34199813]
127. UBC+UBE2Q1 complex activates HECTD1 [SIGNOR; PMID 34199813]
128. UBC+UBE2Q2 complex activates HECTD1 [SIGNOR; PMID 34199813]
129. UBC+UBE2R2 complex activates HECTD1 [SIGNOR; PMID 34199813]
130. UBC+UBE2S complex activates HECTD1 [SIGNOR; PMID 34199813]
131. UBC+UBE2T complex activates HECTD1 [SIGNOR; PMID 34199813]
132. UBC+UBE2U complex activates HECTD1 [SIGNOR; PMID 34199813]
133. UBC+UBE2V1 complex activates HECTD1 [SIGNOR; PMID 34199813]
134. UBC+UBE2V2 complex activates HECTD1 [SIGNOR; PMID 34199813]
135. UBC+UBE2W complex activates HECTD1 [SIGNOR; PMID 34199813]
136. UBC+UBE2Z complex activates HECTD1 [SIGNOR; PMID 34199813]
137. AR (Androgen receptor) regulates transcription of HECTD1 [HTRIdb; PMID 20610535]
138. FOXP3 (Forkhead box protein P3) regulates transcription of HECTD1 [HTRIdb; PMID 20554955]
139. HIF1A (Hypoxia-inducible factor 1-alpha) regulates transcription of HECTD1 [HTRIdb; PMID 19828020]
140. hsa-miR-485-5p targets the mRNA of HECTD1 [miRTarBase; PMID 32675746]
141. Binding partners, no direction known: IGSF1 [HPRD, SPIKE; PMID 12421765, 17145710]

Intercellular roles and location: intracellular